A compound

Properties:
Formula: C15H16O3
Exact mass: 244.1099
Mol weight: 244.28

Reactions:
Bisphenol A <=> this compound (R06881)
this compound <=> 4,5-Bisphenol-o-quinone (R06882)

Pathways:
Bisphenol degradation (map00363)
Microbial metabolism in diverse environments (map01120)

Name of this compound: 5-Hydroxybisphenol A
KEGG compound C13626
Also called: 5-Hydroxybisphenol; BPAcatechol

Cross-references:
CAS: 79371-66-7
PubChem: 586244
ChEBI: 31133
J-GLOBAL: J1.523.571C
